Fur regulon
Desulfovibrio vulgaris str. Miyazaki F, RegPrecise 3

Biological process: Iron homeostasis
Effector: Iron ion, (Fe2+)
Regulator family: FUR
Regulator locus tag: DvMF_1364
Regulog: Fur - Desulfovibrionales
Regulator type: Transcription factor
Regulation mode: repressor
Size: 16 genes in 10 operons
Method: comparative genomics reconstruction; positions are relative to the first gene's start codon

Regulated operons:
Operon DvMF_3169
  Site: TTGAAAGGCGTTCTCAT at -90 (score 3.8)
  DvMF_3169: mercuric transport protein periplasmic component
Operon feoA-feoB
  Site: ATGAGAAAGATTTTCAA at -63 (score 4.6)
  feoA (DvMF_1016): Ferrous iron transport protein A
  feoB (DvMF_1015): Ferrous iron transport protein B
Operon feoA-DvMF_1017
  Site: TTGACAATCATTTTCAG at -135 (score 5.4)
  feoA (DvMF_1018): ferrous iron transporter component feoA
  DvMF_1017: hypothetical protein
Operon DvMF_1418-DvMF_1417-DvMF_1416
  Sites: TTGACATTGATTTTCGA at -152 (score 5.3); TTGATTTTCGATATCAA at -146 (score 4.9)
  DvMF_1418: hypothetical protein
  DvMF_1417: Probable cation-transporting P-type ATPase C (EC 3.6.3.-) (Metal-transporting ATPase Mta72)
  DvMF_1416: hypothetical protein
Operon hdd-gdp
  Site: ATGAGAATGATTTTCAA at -95 (score 5.4)
  hdd (DvMF_1513): GAF domain/HD domain protein
  gdp (DvMF_1514): diguanylate cyclase
Operon DvMF_1019-oppD
  Site: CTGAAAATGATTGTCAA at -228 (score 5)
  DvMF_1019: peptidase, M20/M25/M40 family
  oppD (DvMF_1020): oligopeptide ABC transporter, ATP-binding protein
Operon DvMF_1815
  Sites: TTGACAATGAAAATCGT at -67 (score 4.8); ATGAAAATCGTTTTCAT at -61 (score 5.1)
  DvMF_1815: hypothetical protein
Operon DvMF_2558
  Sites: TTGACTATGAAAATCGT at -133 (score 4.6); ATGAAAATCGTTTTCAG at -127 (score 4.8)
  DvMF_2558: conserved hypothetical protein
Operon copA
  Site: ATGAGAACGCCTTTCAA at -139 (score 3.8)
  copA (DvMF_3170): Lead, cadmium, zinc and mercury transporting ATPase (EC 3.6.3.3) (EC 3.6.3.5); Copper-translocating P-type ATPase (EC 3.6.3.4)
Operon fld
  Sites: TTGAAAAGGATTTTCAT at -323 (score 5.2); AGGATTTTCATTTTCAT at -317 (score 5.1)
  fld (DvMF_1143): Flavodoxin, iron-repressed
